# Adult Type Ovarian Granulosa Cell Tumor
Organism: Homo sapiens
Source: DisGeNet, disease

Members (2):
FOXL2, GNAI2